ARGLU1: innate immunity interactions
Curated in InnateDB. Organism: Homo sapiens.

- EED interacts with ARGLU1 (physical association). anti bait coimmunoprecipitation, epithelial cell, prostate gland, PMID 24457600; affinity chromatography technology, PMID 24457600
- IKBKG interacts with ARGLU1 (physical association). protein array, PMID 20098747
- Phosphorylation of ARGLU1 by SRPK2 (phosphorylation reaction; SRPK2 as enzyme, ARGLU1 as enzyme target). protein kinase assay, PMID 23602568
- Phosphorylation of ARGLU1 by SRPK1 (phosphorylation reaction; SRPK1 as enzyme, ARGLU1 as enzyme target). protein kinase assay, PMID 23602568